KIR2DS1
Organism: Homo sapiens
Identifier: Q14954
Protein name: Killer cell immunoglobulin-like receptor 2DS1

Regulation collected from pathway and interaction resources:
1. HLA-C (HLA class I histocompatibility antigen, C alpha chain) activates KIR2DS1 [CellChatDB, Cellinker, HPRD, ICELLNET, IntAct, Wang; PMID 28484462, 28546555, 31210416, 7650491, 9464792, 18624290]
2. Signalling regulators without a cited paper, each activates KIR2DS1: HLA-A, HLA-B, HLA-E, HLA-F, HLA-G [Wang]

Intercellular roles and location: adhesion, cell adhesion, cell surface, extracellular, plasma membrane, plasma membrane transmembrane, receptor, transmembrane, transmembrane predicted